Organism: Homo sapiens
Source: miRTarBase
Content: experimentally tested microRNA to target interactions; genes are those of the organism named

Weak evidence from HITS-CLIP, PMID 19536157 (24):
ARL4D, ATP13A4, CENPO, CLDN10, DNMT3A, FKRP, GTPBP4, HMGCLL1, IER3, IGDCC3, LIPC, LTB4R2, MRPL4, NELL2, PTPN11, PURA, RBM48, SEC31B, SHROOM4, TCF20, TOM1, TRIM17, UTP4, ZNF212

Weak evidence from HITS-CLIP, PMID 23313552 (7):
- CYBRD1 (cytochrome b reductase 1)
- MAST3 (microtubule associated serine/threonine kinase 3)
- NT5C2 (5'-nucleotidase, cytosolic II)
- POLR3D (RNA polymerase III subunit D)
- SLC43A3 (solute carrier family 43 member 3)
- TFRC (transferrin receptor)
- ZMYM1 (zinc finger MYM-type containing 1)

Weak evidence from HITS-CLIP, PMID 23824327 (17):
CACNG2, TBCK, SRD5A1, PHETA2, EVC2, FOXL1, SCO1, SLC1A5, PIP4K2B, NEK9, ANKMY1, G3BP2, FBH1, WDR37, RABL3, SLC27A4, BCL9L

Weak evidence from PAR-CLIP, PMID 20371350 (6):
NDUFA7, GPR141, ZNF516, CCDC47, APLN, RFC5

Weak evidence from PAR-CLIP, PMID 21572407 (1):
- WEE1 (WEE1 G2 checkpoint kinase)

Weak evidence from PAR-CLIP, PMID 22012620 (13):
ANKRD65 BORCS5 CASTOR3P FCGR3B LINC03122 NCAPD3 OPRL1 PARVB PGPEP1 PPP2R5D TNFRSF10D UBE2N ZBTB46

Weak evidence from PAR-CLIP, PMID 22291592 (1):
- ZNF460 (zinc finger protein 460)

Weak evidence from PAR-CLIP, PMID 23446348 (2):
- RBM8A (RNA binding motif protein 8A)
- KMT2D (lysine methyltransferase 2D)

Weak evidence from PAR-CLIP, PMID 23592263 (1):
- PTP4A1 (protein tyrosine phosphatase 4A1)

Weak evidence from PAR-CLIP, PMID 23708386 (2):
STAC2 ZBTB39

Weak evidence from PAR-CLIP, PMID 24398324 (2):
CREBBP, PISD

Weak evidence from PAR-CLIP, PMID 26701625 (1):
SZRD1

Weak evidence from PAR-CLIP, PMID 27292025 (6):
SDK2, ZNF585A, RPL41, PIP4K2C, EPCIP, CEP57

microRNA: hsa-miR-6729-3p
